Lactoferrin (UniProt B3VTM3, BMDBP01951, locus 22q24)

Organism: Bos taurus
Type: enzyme
General function: Involved in ferric iron binding

Associated metabolites
Iron